Glycogen biosynthesis in Moorella thermoacetica (strain ATCC 39073 / JCM 9320)

Class: Glycan biosynthesis

Member: Glycogen synthase, gene glgA (Moth_1936), UniProt Q2RH55, EC 2.4.1.21
  [(1->4)-alpha-D-glucosyl](n) + ADP-alpha-D-glucose = [(1->4)-alpha-D-glucosyl](n+1) + ADP + H(+) [RHEA:18189]
  Evidence for the pathway: by sequence model
